2,2',4,4',5-pentachlorobiphenyl
Homo sapiens, Comparative Toxicogenomics Database, MeSH C500336

2,2',4,4',5-pentachlorobiphenyl results in increased activity of protein:
- CASP3 (PMID 19022367)

2,2',4,4',5-pentachlorobiphenyl results in increased expression of mRNA:
- NR1I3 (PMID 22664347)

2,2',4,4',5-pentachlorobiphenyl results in decreased expression of protein:
- SERPINA7 (PMID 19750101)

Interactions in context:
- CYP2B6 gene SNP affects the susceptibility to 2,2',4,4',5-pentachlorobiphenyl (PMID 25839716)
- 2,2',4,4',5-pentachlorobiphenyl affects the expression of and affects the secretion of TSHB protein (PMID 19750101)

Effects on cell and tissue processes:
- 2,2',4,4',5-pentachlorobiphenyl affects hormone metabolic process, in Blood (PMID 17938741)
- 2,2',4,4',5-pentachlorobiphenyl affects hypermethylation of CpG island, in Leukocytes (PMID 25585924)
- [Persistent Organic Pollutants results in increased abundance of 2,2',4,4',5-pentachlorobiphenyl] which results in increased negative regulation of ovarian follicle development, in Ovarian Follicle (PMID 33945905)
- 2,2',4,4',5-pentachlorobiphenyl results in increased production of molecular mediator of immune response, in Blood (PMID 18995849)
- 2,2',4,4',5-pentachlorobiphenyl affects regulation of thyroid-stimulating hormone secretion, in Serum (PMID 19750101)
- 2,2',4,4',5-pentachlorobiphenyl affects thyroid hormone metabolic process, in Serum (PMID 19750101)
